One subsystem of OptFlux repository model iTZ479, a genome-scale metabolic model of Thermotoga maritima MSB8: 1 reaction and 1 gene.

1. xylose isomerase, EC 5.3.1.5
   D-Glucose ⇌ D-Fructose  (cytoplasm)
   Genes: TM_1667

Subsystem: Fructose Metabolism